A compound

Properties:
- Formula: C29H44O10
- Exact mass: 552.2934
- Mol weight: 552.6537

Classification:
- Glycosides > O-glycosides > Cardiac glycosides

Name of this compound: Panogenin-3-o-alpha-L-rhamnopyranoside
KEGG compound C17523
Also called: Panoside

Cross-references:
- CAS: 17669-76-0
- PubChem: 96023868
- ChEBI: 81156
- NIKKAJI: J53.722E
